MNXR176879: RXN-5402.c

Reaction: CO2 + indole-3-acetaldehyde + NH4(+) + H2O = O2 + L-tryptophan
Not balanced or not checked.
Compounds:
- CO2 (MNXM13; chebi:16526), CO2, charge 0, SMILES O=C=O
- indole-3-acetaldehyde (MNXM518; chebi:18086), C10H9NO, charge 0, SMILES O=CCC1=CNC2=C1C=CC=C2
- NH4(+) (MNXM729302; chebi:28938), H4N, charge 1, SMILES [H][N+]([H])([H])[H]
- H2O (WATER; mnx:WATER), H2O, charge 0, SMILES [H]O[H]
- O2 (MNXM735438; chebi:15379), O2, charge 0, SMILES O=O
- L-tryptophan (MNXM741553; chebi:57912), C11H12N2O2, charge 0, SMILES [NH3+][C@@H](CC1=CNC2=C1C=CC=C2)C(=O)[O-]
EC numbers: 1.13.99.3 (tryptophan 2'-dioxygenase)

The same reaction in each source database:
- ModelSEED rxn24070 (RXN-5402.c): O2 + L-Tryptophan + 3 H+ = H2O + CO2 + NH3 + Indoleacetaldehyde
